# CII assembly factors

Organism: Homo sapiens
Source: MitoCarta3.0 (Rath et al. 2021, PMID:33174596)

Members (4):
- SDHAF3 (succinate dehydrogenase complex assembly factor 3): (matrix)
- SDHAF4 (succinate dehydrogenase complex assembly factor 4): (matrix)
- SDHAF2 (succinate dehydrogenase complex assembly factor 2): (matrix)
- SDHAF1 (succinate dehydrogenase complex assembly factor 1): (matrix)

Parent terms: is a Complex II
